enabled by Bpgm Mmus PMID:32966787
Organism: Mus musculus
Type: Gene Ontology causal activity model
Gene products: Bpgm

Activities in causal order:
1. activity of Bpgm [mutant phenotype: PMID 32966787]
   is causally upstream of or within step 2 (defense response to protozoan) [mutant phenotype: PMID 32966787]

2. defense response to protozoan
   occurs in: erythrocyte [PMID 32966787]

3. activity of Bpgm [mutant phenotype: PMID 32966787]
   is causally upstream of or within step 4 (cellular response to stress) [mutant phenotype: PMID 32966787]

4. cellular response to stress
   occurs in: erythrocyte [PMID 32966787]

5. activity of Bpgm [mutant phenotype: PMID 32966787]
   is causally upstream of or within step 6 (erythrocyte development) [mutant phenotype: PMID 32966787]

6. erythrocyte development
   occurs in: bone marrow [PMID 32966787]

7. activity of Bpgm [mutant phenotype: PMID 32966787]
   is causally upstream of or within step 8 (erythrocyte development) [mutant phenotype: PMID 32966787]

8. erythrocyte development
   occurs in: spleen [PMID 32966787]

9. activity of Bpgm [mutant phenotype: PMID 32966787]
   is causally upstream of or within establishment of blood-brain barrier [mutant phenotype: PMID 32966787]

10. activity of Bpgm [mutant phenotype: PMID 32966787]
   is causally upstream of or within neuroinflammatory response [mutant phenotype: PMID 32966787]

11. activity of Bpgm [mutant phenotype: PMID 32966787]
   is causally upstream of or within nucleoside phosphate metabolic process [mutant phenotype: PMID 32966787]

12. activity of Bpgm [mutant phenotype: PMID 32966787]
   is causally upstream of or within oxygen transport [mutant phenotype: PMID 32966787]

13. bisphosphoglycerate mutase activity, enabled by Bpgm [mutant phenotype: PMID 32966787]
   part of: glycolytic process [PMID 32966787]